Fatty acid biosynthesis in Photobacterium profundum (strain SS9)

Class: Lipid metabolism

Member: Acyl carrier protein, gene acpP (PBPRA1196), UniProt Q9R6Z3
  Location: Cytoplasm
  Function: Carrier of the growing fatty acid chain in fatty acid biosynthesis.
  Evidence for the pathway: by sequence model
Member: 3-hydroxydecanoyl-[acyl-carrier-protein] dehydratase, gene fabA (PBPRA1773), UniProt Q6LR96, EC 4.2.1.59, 5.3.3.14
  a (3R)-hydroxyacyl-[ACP] = a (2E)-enoyl-[ACP] + H2O [RHEA:13097]
  (3R)-hydroxydecanoyl-[ACP] = (2E)-decenoyl-[ACP] + H2O [RHEA:41860]
  (2E)-decenoyl-[ACP] = (3Z)-decenoyl-[ACP] [RHEA:23568]
  Location: Cytoplasm
  Evidence for the pathway: by sequence model
Member: Enoyl-[acyl-carrier-protein] reductase [NADH] 1, gene fabV1 (PBPRA2423), UniProt Q6LPG9, EC 1.3.1.9
  a 2,3-saturated acyl-[ACP] + NAD(+) = a (2E)-enoyl-[ACP] + NADH + H(+) [RHEA:10240]
  Function: Involved in the final reduction of the elongation cycle of fatty acid synthesis (FAS II). Catalyzes the reduction of a carbon-carbon double bond in an enoyl moiety that is covalently linked to an acyl carrier protein (ACP).
  Evidence for the pathway: by sequence model
Member: Enoyl-[acyl-carrier-protein] reductase [NADH] 2, gene fabV2 (PBPRA2527), UniProt Q6LP67, EC 1.3.1.9
  a 2,3-saturated acyl-[ACP] + NAD(+) = a (2E)-enoyl-[ACP] + NADH + H(+) [RHEA:10240]
  Function: Involved in the final reduction of the elongation cycle of fatty acid synthesis (FAS II). Catalyzes the reduction of a carbon-carbon double bond in an enoyl moiety that is covalently linked to an acyl carrier protein (ACP).
  Evidence for the pathway: by sequence model
